A drug

[Properties]
- Formula: C4490H6818N1197O1299S32
- Exact mass: 99313.5310
- Mol weight: 99375.55
- Type: Peptide Enzyme replacement therapy product
- Sequence: QQGASRPGPR DAQAHPGRPR AVPTQCDVPP NSRFDCAPDK AITQEQCEAR GCCYIPAKQG LQGAQMGQPW CFFPPSYPSY KLENLSSSEM GYTATLTRTT PTFFPKDILT LRLDVMMETE NRLHFTIKDP ANRRYEVPLE TPRVHSRAPS PLYSVEFSEE PFGVIVHRQL DGRVLLNTTV APLFFADQFL QLSTSLPSQY ITGLAEHLSP LMLSTSWTRI TLWNRDLAPT PGANLYGSHP FYLALEDGGS AHGVFLLNSN AMDVVLQPSP ALSWRSTGGI LDVYIFLGPE PKSVVQQYLD VVGYPFMPPY WGLGFHLCRW GYSSTAITRQ VVENMTRAHF PLDVQWNDLD YMDSRRDFTF NKDGFRDFPA MVQELHQGGR RYMMIVDPAI SSSGPAGSYR PYDEGLRRGV FITNETGQPL IGKVWPGSTA FPDFTNPTAL AWWEDMVAEF HDQVPFDGMW IDMNEPSNFI RGSEDGCPNN ELENPPYVPG VVGGTLQAAT ICASSHQFLS THYNLHNLYG LTEAIASHRA LVKARGTRPF VISRSTFAGH GRYAGHWTGD VWSSWEQLAS SVPEILQFNL LGVPLVGADV CGFLGNTSEE LCVRWTQLGA FYPFMRNHNS LLSLPQEPYS FSEPAQQAMR KALTLRYALL PHLYTLFHQA HVAGETVARP LFLEFPKDSS TWTVDHQLLW GEALLITPVL QAGKAEVTGY FPLGTWYDLQ TVPIEALGSL PPPPAAPREP AIHSEGQWVT LPAPLDTINV HLRAGYIIPL QGPGLTTTES RQQPMALAVA LTKGGEARGE LFWDDGESLE VLERGAYTQV IFLARNNTIV NELVRVTSEG AGLQLQKVTV LGVATAPQQV LSNGVPVSNF TYSPDTKVLD ICVSLLMGEQ FLVSWC (Disulfide bridge:26-53, 36-52, 47-71, 477-502, 591-602, 882-896)

[Efficacy]
- Enzyme replacement (alpha-glucosidase)

[Diseases]
- Pompe disease

[Targets]
- GAA* [HSA_VAR:2548v1]

[Pathways of the targets]
- Galactose metabolism (hsa00052)
- Starch and sucrose metabolism (hsa00500)
- Lysosome (hsa04142)

[Networks]
- Glycogen metabolism (nt06017)

Name of this drug: Avalglucosidase alfa (USAN/INN)
KEGG drug D11744
Also called: Avalglucosidase alfa (genetical recombination) (JAN); Avalglucosidase alfa-ngpt; Nexviazyme (TN)

[Classification]
- Anatomical Therapeutic Chemical (ATC) classification > A ALIMENTARY TRACT AND METABOLISM > A16 OTHER ALIMENTARY TRACT AND METABOLISM PRODUCTS > A16A OTHER ALIMENTARY TRACT AND METABOLISM PRODUCTS > A16AB Enzymes > A16AB22 Avalglucosidase alfa
- USP drug classification > Genetic, Enzyme, or Protein Disorder: Replacement, Modifiers, Treatment > Avalglucosidase Alfa
- Therapeutic category of drugs in Japan > 3  Agents affecting metabolism > 39  Other agents affecting metabolism > 395  Enzyme preparations > 3959  Others
- Target-based classification of drugs > Enzymes > Hydrolases (EC3) > Glycosidases > GAA* [HSA_VAR:2548v1]
- New drug approvals in the USA [br08319.html] > New molecular entities and new therapeutic biological products
- New drug approvals in Japan [br08318.html] > Drugs with new active ingredients
- New drug approvals in the USA, Europe and Japan [br08328.html] > Approval dates by FDA, EMA and PMDA
- Pharmacogenomic biomarkers [br08341.html] > Germline mutations in genetic disorder treatments

[Comment]
- Treatment of Pompe disease
- Therapeutic category: 3959
- ATC code: A16AB22
- Product: D11744<JP/US>

[Cross-references]
- CAS: 1802558-87-7
- PubChem: 405226610
